Naglu mouse PMID:32428018
Organism: Mus musculus
Type: Gene Ontology causal activity model

Activities:
1. activity of Naglu [PMID 32428018]
   is causally upstream of or within aorta development [PMID 32428018]

2. activity of Gaa [PMID 32428018]
   is causally upstream of or within aorta development [PMID 32428018]

3. activity of Gla [PMID 32428018]
   is causally upstream of or within aorta development [PMID 32428018]

Gene products: Gaa, Gla, Naglu